A biochemical reaction

Equation:
4'-Oxonebramine + NADPH + H+ <=> Nebramine + NADP+

Compounds:
NADPH (C00005, C21H30N7O17P3)
NADP+ (C00006, C21H29N7O17P3)
H+ (C00080, H)
4'-Oxonebramine (C21258, C12H24N4O5)
Nebramine (C21259, C12H26N4O5)

Substrate-product pairs:
4'-Oxonebramine / Nebramine (RC00154)

Pathways:
Neomycin, kanamycin and gentamicin biosynthesis (map00524)
Biosynthesis of secondary metabolites (map01110)

Name of this reaction: nebramine:NADP+ 4'-oxidoreductase
KEGG reaction R11277

Enzymes:
(EC 1.1.1.-)

Orthologs:
NADP-dependent dehydrogenase (aprD3, K20576)
